# maltoporin
KEGG ortholog K02024
Symbol: lamB

## Functional classification
  KEGG Orthology (KO) > Brite Hierarchies > Protein families: signaling and cellular processes > Transporters
  Transporters > Other transporters > Pores ion channels

## Genes in model organisms
  Escherichia coli K-12 MG1655: lamB

## Cross-references
  COG: COG4580
  TC: 1.B.3.1.1

## References
  Klebba PE. Mechanism of maltodextrin transport through LamB. Res Microbiol 153:417-24 (2002) PMID:12405347
  Lin XM et al. A novel negative regulation mechanism of bacterial outer membrane proteins in response to antibiotic resistance. J Proteome Res 9:5952-9 (2010) PMID:20718490
